TP53RK (TP53 regulating kinase)
Homo sapiens, PhosphoSitePlus regulatory sites

Protein type: EC 2.7.11.1; KINASE; Kinase, protein; Protein kinase, Other; Protein kinase, Ser/Thr (non-receptor)
UniProt: Q96S44

Modified sites with a known effect (1):
- S250 phosphorylation: RLRGRKRsMVG____ | function: enzymatic activity, induced | process: carcinogenesis, induced; cell motility, induced; signaling pathway regulation | note: PBK/PRPK pathway; promoting metastasis | PMID 17712528; 28412249; 29904102
